Organism: Saccharomyces cerevisiae S288C
Source: CYC2008 curated catalogue

Subunits:
SDH1
SDH2
SDH3
SDH4

Method: Biochemical Activity
References: PMID 14672929

Complex: Succinate dehydrogenase complex (complex II)